Relations of Homo sapiens ST6GALNAC3 in KEGG, through Pathway Commons
These relations were computed from reaction records, so a cited paper may support only one of the underlying steps.

ST6GALNAC3 catalyses a step that follows the step catalysed by ADPRM; ENTPD3.